Caption: MAPK pathway interactions in epithelial and non-epithelial ovarian cancers
Paper: MAPK signaling reprogramming via integrative TCM-Western medicine strategy: mechanistic interactions between bioactive herbal components and chemotherapy in ovarian cancer therapy — a comprehensive review. Shiwen Wang, et al. J Ovarian Res. 2026;19(NA). PMC12951978, F2
Pathway figure: MAPK signaling reprogramming via integrative TCM-Western medicine strategy: mechanistic interactions between bioactive herbal components and chemotherapy in ovarian cancer therapy — a comprehensive review
